Organism: Bacillus pumilus (strain SAFR-032)

Sub-pathway: D-glyceraldehyde 3-phosphate and beta-D-fructose 6-phosphate from D-ribose 5-phosphate and D-xylulose 5-phosphate (non-oxidative stage)
Step 2 of 3: Transaldolase, gene tal (BPUM_3356), UniProt A8FIE1, EC 2.2.1.2
  D-sedoheptulose 7-phosphate + D-glyceraldehyde 3-phosphate = D-erythrose 4-phosphate + beta-D-fructose 6-phosphate [RHEA:17053]
  Location: Cytoplasm
  Function: Transaldolase involved in the non-oxidative phase in the pentose phosphate pathway. Catalyzes the reversible conversion of sedoheptulose-7-phosphate and D-glyceraldehyde 3-phosphate into erythrose-4-phosphate and beta-D-fructose 6-phosphate. Transaldolase is important for the balance of metabolites in the pentose-phosphate pathway.
  Evidence for the pathway: by sequence model

Pathway: pentose phosphate pathway (carbohydrate degradation) in Bacillus pumilus (strain SAFR-032).
